Organism: Escherichia coli O6:K15:H31 (strain 536 / UPEC)

Sub-pathway: glutathione from L-cysteine and L-glutamate
Step 1 of 2: Glutamate--cysteine ligase, gene gshA (ECP_2653), UniProt Q0TEI7, EC 6.3.2.2
  L-cysteine + L-glutamate + ATP = gamma-L-glutamyl-L-cysteine + ADP + phosphate + H(+) [RHEA:13285]
  Evidence for the pathway: by sequence model

Pathway: glutathione biosynthesis (sulfur metabolism) in Escherichia coli O6:K15:H31 (strain 536 / UPEC).
